A KEGG ortholog group

[Pathways]
* Toxoplasmosis (map05145)

The ortholog described above: rhoptry protein 2
KEGG ortholog K14148
Symbol: ROP2

[References]
* Sinai AP and Joiner KA. The Toxoplasma gondii protein ROP2 mediates host organelle association with the parasitophorous vacuole membrane. J Cell Biol 154:95-108 (2001) PMID:11448993
* Qiu W et al. Novel structural and regulatory features of rhoptry secretory kinases in Toxoplasma gondii. EMBO J 28:969-79 (2009) PMID:19197235
